Organism: Homo sapiens

Regulation collected from pathway and interaction resources:
- MAP3K7 (Mitogen-activated protein kinase kinase kinase 7) activates [this gene product] [ACSN, PhosphoNetworks, Wang; PMID 11274345, 11796223, 14741051, 15036616, 17593948, 18235236, 18855897, 19136967, 19608982, 2550447]
- MAPK14 (Mitogen-activated protein kinase 14) inhibits (majority of sources) or activates [this gene product] [ACSN, HPRD, HPRD-phos, PhosphoNetworks, PhosphoPoint, PhosphoSite, SIGNOR, Wang, dbPTM, iPTMnet, phosphoELM; PMID 10747897, 11274345, 12697810, 15649893, 16648474, 17255949, 11997522, 18347059]
- RPS6KA3 (Ribosomal protein S6 kinase alpha-3) activates [this gene product] [ACSN, HPRD, PhosphoNetworks, PhosphoPoint, PhosphoSite, SIGNOR, Wang, dbPTM, iPTMnet, phosphoELM; PMID 15187187, 15239952, 15657420, 16286006, 21233202, 17213202, 17081983, 18220336]
- MAPK11 (Mitogen-activated protein kinase 11) acts on [this gene product] [ACSN, iPTMnet; PMID 10747897, 11274345, 12697810, 15649893, 16648474, 17255949]
- MAPK12 (Mitogen-activated protein kinase 12) acts on [this gene product] [ACSN, iPTMnet; PMID 10747897, 11274345, 12697810, 15649893, 16648474, 17255949]
- MAPK13 (Mitogen-activated protein kinase 13) acts on [this gene product] [ACSN, iPTMnet; PMID 10747897, 11274345, 12697810, 15649893, 16648474, 17255949]
- CSNK1A1 (Casein kinase I isoform alpha) acts on [this gene product] [ACSN, PhosphoPoint; PMID 11980723, 15121840, 16511445, 21233202, 7641885]
- MAPK8 (Mitogen-activated protein kinase 8) inhibits [this gene product] [ACSN, HPRD, InnateDB, Lit-BM-17, PhosphoSite, REACH, Wang, dbPTM, iPTMnet; PMID 10978313, 11274345, 16648474, 17875713, 27893713]
- MAPK9 (Mitogen-activated protein kinase 9) inhibits [this gene product] [ACSN, HPRD, InnateDB, Lit-BM-17, PhosphoSite, REACH, Wang, dbPTM, iPTMnet; PMID 10978313, 11274345, 16648474, 17875713, 27893713]
- PIM1 (Serine/threonine-protein kinase pim-1) activates [this gene product] [ACSN, PhosphoNetworks, Wang; PMID 15187187, 15239952, 15657420, 16286006, 21233202]
- RPS6KA1 (Ribosomal protein S6 kinase alpha-1) acts on [this gene product] [ACSN, PhosphoSite, phosphoELM; PMID 15187187, 15239952, 15657420, 16286006, 21233202]
- RPS6KA2 (Ribosomal protein S6 kinase alpha-2) activates [this gene product] [ACSN, PhosphoNetworks, PhosphoSite, Wang, phosphoELM; PMID 15187187, 15239952, 15657420, 16286006, 21233202]
- RPS6KA4 (Ribosomal protein S6 kinase alpha-4) activates [this gene product] [ACSN, PhosphoNetworks, PhosphoSite, Wang, phosphoELM; PMID 15187187, 15239952, 15657420, 16286006, 21233202]
- RPS6KA5 (Ribosomal protein S6 kinase alpha-5) acts on [this gene product] [ACSN, PhosphoSite, phosphoELM; PMID 15187187, 15239952, 15657420, 16286006, 21233202]
- RPS6KA6 (Ribosomal protein S6 kinase alpha-6) acts on [this gene product] [ACSN, PhosphoSite, phosphoELM; PMID 15187187, 15239952, 15657420, 16286006, 21233202]
- MAPK10 (Mitogen-activated protein kinase 10) inhibits [this gene product] [ACSN, Wang; PMID 10978313, 11274345, 16648474]
- PPP3CA (Protein phosphatase 3 catalytic subunit alpha) activates [this gene product] [ELM, KEGG-MEDICUS, SIGNOR, Wang; PMID 10860980, 16407284, 21880741]
- MAPK7 (Mitogen-activated protein kinase 7) acts on [this gene product] [dbPTM, iPTMnet; PMID 11997522, 18347059]
- PPP3R1 (Calcineurin subunit B type 1) activates [this gene product] [ELM, KEGG-MEDICUS, Wang; PMID 10860980, 16407284]
- PRKACA (cAMP-dependent protein kinase catalytic subunit alpha) activates [this gene product] [ACSN, PhosphoNetworks, PhosphoSite, Wang; PMID 10611249, 11749379]
- CDK3 (Cyclin-dependent kinase 3) activates [this gene product] [PhosphoSite, REACH, SIGNOR, Sparser; PMID 27893713]
- MAPK1 (Mitogen-activated protein kinase 1) activates [this gene product] [PhosphoNetworks, PhosphoSite, SIGNOR, iPTMnet, phosphoELM; PMID 15657420]
- MAPK3 (Mitogen-activated protein kinase 3) activates [this gene product] [PhosphoNetworks, PhosphoSite, SIGNOR, Wang, iPTMnet, phosphoELM; PMID 15657420]
- PPP3CA+PPP3R1 complex activates [this gene product] [KEGG-MEDICUS, SIGNOR; PMID 21880741]
- PRKAA2 (5'-AMP-activated protein kinase catalytic subunit alpha-2) activates [this gene product] [ACSN, PhosphoNetworks, Wang; PMID 10611249]
- Signalling regulators without a cited paper, each activates [this gene product]: ACVR1, BMPR1B, CAMK4, CDK4, CDK5, CDK6, CDK7, CLK2, CSNK2A2, DYRK1B, EPHB1, NLK, PAK1, PAK4, PAK6, PRKCA, PXK, RPS6KB1, SRPK1, SRPK2, STK36, STK38, UHMK1, VRK1, WEE1, WNK1 [PhosphoNetworks, Wang]; CHP1, CHP2, DCLK2, DYRK4, EEF2K, FGFR2, FGFR4, FGR, FYN, IGF1R, ITK, MAPKAPK5, MET, MKNK1, NEK3, PTK6, STK3, TGFBR2, TRIB3 [Wang]; PPP3CA+PPP3R2, PPP3CB+PPP3R1, PPP3CB+PPP3R2, PPP3CC+PPP3R1, PPP3CC+PPP3R2 [KEGG-MEDICUS]; PPP3CB, PPP3CC, PPP3R2 [KEGG-MEDICUS, Wang]
- Signalling regulators without a cited paper, each inhibits [this gene product]: GSK3B [Wang]
- Signalling regulators without a cited paper, each acts on [this gene product]: RSKR [PhosphoSite, phosphoELM]
- ESR1 (Estrogen receptor) induces transcription of [this gene product] [ExTRI, NTNU.Curated; PMID 18668201]
- FOSB+JUN complex induces transcription of [this gene product] [ExTRI, NTNU.Curated; PMID 17108007]
- FOSB+JUNB complex induces transcription of [this gene product] [ExTRI, NTNU.Curated; PMID 17108007]
- FOSB+JUND complex induces transcription of [this gene product] [ExTRI, NTNU.Curated; PMID 17108007]
- FOSL1+JUN complex induces transcription of [this gene product] [ExTRI, NTNU.Curated; PMID 17108007]
- FOSL1+JUNB complex induces transcription of [this gene product] [ExTRI, NTNU.Curated; PMID 17108007]
- FOSL1+JUND complex induces transcription of [this gene product] [ExTRI, NTNU.Curated; PMID 17108007]
- FOSL2+JUN complex induces transcription of [this gene product] [ExTRI, NTNU.Curated; PMID 17108007]
- FOSL2+JUNB complex induces transcription of [this gene product] [ExTRI, NTNU.Curated; PMID 17108007]
- FOSL2+JUND complex induces transcription of [this gene product] [ExTRI, NTNU.Curated; PMID 17108007]
- FOS+JUN complex induces transcription of [this gene product] [ExTRI, NTNU.Curated; PMID 17108007]
- FOS+JUNB complex induces transcription of [this gene product] [ExTRI, NTNU.Curated; PMID 17108007]
- FOS+JUND complex induces transcription of [this gene product] [ExTRI, NTNU.Curated; PMID 17108007]
- JUN complex induces transcription of [this gene product] [ExTRI, NTNU.Curated; PMID 17108007]
- JUN (Transcription factor Jun) induces transcription of [this gene product] [NTNU.Curated; PMID 17108007]
- JUNB complex induces transcription of [this gene product] [ExTRI, NTNU.Curated; PMID 17108007]
- JUNB+JUND complex induces transcription of [this gene product] [ExTRI, NTNU.Curated; PMID 17108007]
- JUND complex induces transcription of [this gene product] [ExTRI, NTNU.Curated; PMID 17108007]
- JUN+JUNB complex induces transcription of [this gene product] [ExTRI, NTNU.Curated; PMID 17108007]
- JUN+JUND complex induces transcription of [this gene product] [ExTRI, NTNU.Curated; PMID 17108007]
- [this gene product] ([this gene product]) induces transcription of [this gene product] [ExTRI, NTNU.Curated; PMID 17108007]
- TP53 (Cellular tumor antigen p53) represses transcription of [this gene product] [RegNetwork, TFactS, TRED, DoRothEA confidence A; PMID 14990988]
- Phosphorylation at Ser168 by MAPK14 [HPRD, KEA, PhosphoNetworks, PhosphoSite, SIGNOR, dbPTM, phosphoELM; PMID 11997522, 18347059]; MAPK7 [dbPTM; PMID 11997522, 18347059]
- Phosphorylation at Ser170 by MAPK14 [HPRD, KEA, PhosphoSite, SIGNOR, dbPTM, phosphoELM; PMID 11997522, 18347059]; MAPK7 [dbPTM; PMID 11997522, 18347059]
- Phosphorylation at Ser213 by MAPK9 [PhosphoSite, REACH, dbPTM; PMID 27893713, 17875713]; MAPK8 [PhosphoSite, REACH, dbPTM; PMID 27893713, 17875713]
- Phosphorylation at Ser217 by MAPK9 [PhosphoSite, REACH, dbPTM; PMID 27893713, 17875713]; MAPK8 [PhosphoSite, REACH, dbPTM; PMID 27893713, 17875713]
- Phosphorylation at Ser231 by MAPK14 [HPRD, PhosphoSite, phosphoELM]
- Phosphorylation at Ser233 by MAPK14 [HPRD, PhosphoSite, phosphoELM]
- Phosphorylation at Ser259 by CDK3 [PhosphoSite, REACH, SIGNOR, Sparser; PMID 27893713]
- Phosphorylation at Ser272 by PRKACA [KEA, PhosphoNetworks; PMID 11749379]
- Phosphorylation at Ser276 by MAPK9 [HPRD, PhosphoSite]; MAPK8 [HPRD, PhosphoSite]
- Phosphorylation at Ser280 by MAPK9 [HPRD, PhosphoSite]; MAPK8 [HPRD, PhosphoSite]
- Phosphorylation at Ser281 by RPS6KA3 [PhosphoSite, SIGNOR; PMID 17213202]
- Phosphorylation at Ser285 by RPS6KA3 [PhosphoSite, SIGNOR; PMID 17213202]
- Phosphorylation at Ser289 by RPS6KA3 [PhosphoNetworks, PhosphoSite, SIGNOR, dbPTM; PMID 17213202, 17081983]; PRKACA [KEA, PhosphoNetworks; PMID 11749379]
- Phosphorylation at Ser334 by RPS6KA3 [PhosphoNetworks, dbPTM; PMID 18220336]
- Phosphorylation at Ser344 by RPS6KA3 [PhosphoSite, SIGNOR; PMID 17213202]
- Phosphorylation at Ser348 by RPS6KA3 [PhosphoSite]
- Phosphorylation at Ser352 by RPS6KA3 [HPRD, PhosphoSite]
- Phosphorylation at Ser407 by RPS6KA3 [PhosphoSite]
- Phosphorylation at Ser676 by MAPK3 [KEA, PhosphoNetworks, PhosphoSite, SIGNOR, phosphoELM; PMID 15657420]; MAPK1 [KEA, PhosphoSite, SIGNOR, phosphoELM; PMID 15657420]; RPS6KA2 [phosphoELM; PMID 15657420]; RPS6KA3 [KEA, PhosphoNetworks, PhosphoSite, SIGNOR; PMID 15657420]
- Phosphorylation at Ser739 by MAPK3 [PhosphoSite, phosphoELM]; MAPK1 [PhosphoSite, phosphoELM]; RPS6KA2 [PhosphoSite, phosphoELM]; RPS6KA3 [PhosphoSite, phosphoELM]; RPS6KA4 [PhosphoSite, phosphoELM]; RPS6KA5 [PhosphoSite, phosphoELM]; RPS6KA1 [PhosphoSite, phosphoELM]; RPS6KA6 [PhosphoSite, phosphoELM]; RSKR [PhosphoSite, phosphoELM]
- Binding partners, no direction known: YWHAQ [HPRD, SPIKE; PMID 10611249, 16713569]

Intercellular roles and location: intracellular
NetPath pathways: Brain-derived neurotrophic factor (BDNF)

Target: NFATC4
Identifier: Q14934
Protein name: Nuclear factor of activated T-cells, cytoplasmic 4